Isoleucine biosynthesis in Acetobacter tropicalis
Subsystem of Ankrah2021 - Genome scale metabolic model of Drosophila gut microbe Acetobacter tropicalis (BioModels MODEL2002040004), a genome-scale metabolic model of Acetobacter tropicalis. It holds 5 reactions and 7 genes.

reaction | equation | compartment | EC | gene rule | PMID
THRD_L: L-threonine deaminase | L-Threonine => 2-Oxobutanoate + Ammonium | cytoplasm | 4.3.1.19 | AtDm6_0461 or AtDm6_2123 | -
ACHBS: 2-aceto-2-hydroxybutanoate synthase | 2-Oxobutanoate + H+ + Pyruvate => (S)-2-Aceto-2-hydroxybutanoate + CO2 | cytoplasm | 2.2.1.6 | AtDm6_2065 and AtDm6_2064 | -
KARA2: Ketol-acid reductoisomerase (2-Acetolactate) | (S)-2-Aceto-2-hydroxybutanoate + H+ + NADPH <=> (R)-2,3-Dihydroxy-3-methylpentanoate + NADP+ | cytoplasm | 1.1.1.86 | AtDm6_2063 | -
DHAD2: Dihydroxy-acid dehydratase (2,3-dihydroxy-3-methylpentanoate) | (R)-2,3-Dihydroxy-3-methylpentanoate => (S)-3-Methyl-2-oxopentanoate + H2O | cytoplasm | 4.2.1.9 | AtDm6_1821 | -
ILETA: Isoleucine transaminase | (S)-3-Methyl-2-oxopentanoate + L-Glutamate <=> 2-Oxoglutarate + L-Isoleucine | cytoplasm | 2.6.1.42 | AtDm6_1228 | -